Organism: Burkholderia pseudomallei (strain 1106a)

Sub-pathway: L-tryptophan from chorismate
Step 2 of 5: Anthranilate phosphoribosyltransferase, gene trpD (BURPS1106A_3585), UniProt A3NZP5, EC 2.4.2.18
  N-(5-phospho-beta-D-ribosyl)anthranilate + diphosphate = 5-phospho-alpha-D-ribose 1-diphosphate + anthranilate [RHEA:11768]
  Cofactors: Mg(2+)
  Evidence for the pathway: by sequence model
Step 4 of 5: Indole-3-glycerol phosphate synthase, gene trpC (BURPS1106A_3586), UniProt A3NZP6, EC 4.1.1.48
  1-(2-carboxyphenylamino)-1-deoxy-D-ribulose 5-phosphate + H(+) = (1S,2R)-1-C-(indol-3-yl)glycerol 3-phosphate + CO2 + H2O [RHEA:23476]
  Evidence for the pathway: by sequence model
Step 5 of 5: Tryptophan synthase alpha chain, gene trpA (BURPS1106A_A2305), UniProt A3P7M8, EC 4.2.1.20
  (1S,2R)-1-C-(indol-3-yl)glycerol 3-phosphate + L-serine = D-glyceraldehyde 3-phosphate + L-tryptophan + H2O [RHEA:10532]
  Function: The alpha subunit is responsible for the aldol cleavage of indoleglycerol phosphate to indole and glyceraldehyde 3-phosphate.
  Evidence for the pathway: by sequence model

Pathway: L-tryptophan biosynthesis (amino-acid biosynthesis) in Burkholderia pseudomallei (strain 1106a).
